# exoA to ccpB operon

Organism: Bacillus subtilis 168
Source: SubtiWiki

Genes in order:
1. exoA (BSU_40880): apurinic/apyrimidinic endonuclease
2. ccpB (BSU_40870): transcriptional regulator (LacI family)

Sigma factor: sigG
